GABA-A receptor (Gabra2, Gabra5, Gabrd)
Rattus norvegicus, CORUM

Functions: GABA-A receptor activity
Cell line: Brain
Purification: experimental
Reference: PMID 8557845

Subunits (2):
- Gabra5 (gamma-aminobutyric acid type A receptor subunit alpha 5): Gamma-aminobutyric acid receptor subunit alpha-5
- Gabra2 (gamma-aminobutyric acid type A receptor subunit alpha 2): Gamma-aminobutyric acid receptor subunit alpha-2
